Organism: Herpetosiphon aurantiacus (strain ATCC 23779 / DSM 785 / 114-95)

Member: Triosephosphate isomerase, gene tpiA (Haur_1923), UniProt A9AUN9, EC 5.3.1.1
  D-glyceraldehyde 3-phosphate = dihydroxyacetone phosphate [RHEA:18585]
  Location: Cytoplasm
  Evidence for the pathway: by sequence model

Pathway: gluconeogenesis (carbohydrate biosynthesis) in Herpetosiphon aurantiacus (strain ATCC 23779 / DSM 785 / 114-95).
